BioModels MODEL2502190001: Simon2025 - Neuroblastoma energy metabolism

Publication: doi:10.1038/s41598-025-18656-w

Compartments: default (size 1)

Species
- glc: initial 2.72988
- adp: initial 4.79945
- atp: initial 8.14467
- glc6p: initial 0.601679
- fru6p: initial 0.0499564
- dhap: initial 0.316767
- fru16bp: initial 0.149156
- gap: initial 0.190059
- bpg: initial 0.0042693
- nad: initial 2.19803
- nadh: initial 0.0132505
- p_i: initial 5.07068
- pg3: initial 0.0898685
- pg2: initial 0.0373778
- pep: initial 0.128942
- pyr: initial 0.0413018
- lac: initial 6.6668
- acoa: initial 0.0724619
- o2: initial 0.0766387

Reactions
1. glc_tp: (nothing) => glc
   modifier: glc
   rate = default * Function_for_glc_tp(Keq_glctp, Km_glctp, default, glc, glc_ext, vmf_glctp)
2. HK: glc + atp <=> adp + glc6p
   modifiers: adp, glc6p
   rate = default * Function_for_HK(adp, atp, default, glc, glc6p, keq_HK, ki_hk_g6p, km_hk_adp, km_hk_atp, km_hk_g6p, km_hk_glc, vmf_HK)
3. GPI: glc6p <=> fru6p
   modifier: fru6p
   rate = default * Function_for_GPI(default, fru6p, glc6p, keq_GPI, km_gpi_f6p, km_gpi_g6p, vmf_GPI)
4. PFK1: atp + fru6p <=> adp + fru16bp
   modifiers: adp, fru16bp
   rate = default * Function_for_PFK1(adp, atp, default, fru16bp, fru6p, keq_PFK1, ki_pfk_atp, km_pfk_adp, km_pfk_atp, km_pfk_f16bp, km_pfk_f6p, vmf_PFK1)
5. ALD: fru16bp <=> dhap + gap
   modifiers: dhap, gap
   rate = default * Function_for_ALD(default, dhap, fru16bp, gap, keq_ALD, km_ald_dhap, km_ald_f16bp, km_ald_gap, vmf_ALD)
6. TPI: dhap <=> gap
   modifier: gap
   rate = default * Function_for_TPI(default, dhap, gap, keq_TPI, km_tpi_dhap, km_tpi_gap, vmf_TPI)
7. GAPDH: gap + nad + p_i <=> bpg + nadh
   modifiers: bpg, nadh
   rate = default * Function_for_GAPDH(Keq_GAPDH, bpg, default, gap, km_gapdh_bpg, km_gapdh_gap, km_gapdh_nad, km_gapdh_nadh, km_gapdh_p, nad, nadh, p_i, vmf_GAPDH)
8. PGK: adp + bpg <=> atp + pg3
   modifiers: atp, pg3
   rate = default * Function_for_PGK(adp, atp, bpg, default, keq_PGK, km_pgk_3pg, km_pgk_adp, km_pgk_atp, km_pgk_bpg, pg3, vmf_PGK)
9. PGM: pg3 <=> pg2
   modifier: pg2
   rate = default * Function_for_PGM(default, keq_PGM, km_pgm_2pg, km_pgm_3pg, pg2, pg3, vmf_PGM)
10. ENO: pg2 <=> pep
   modifier: pep
   rate = default * Function_for_ENO(default, keq_ENO, km_eno_2pg, km_eno_pep, pep, pg2, vmf_ENO)
11. PK: adp + pep <=> atp + pyr
   modifiers: atp, fru16bp (raises the rate), pyr
   rate = default * Function_for_PK(adp, atp, default, fru16bp, ka_pk_f16bp, keq_PK, km_pk_adp, km_pk_atp, km_pk_pep, km_pk_pyr, pep, pyr, vmf_PK)
12. LDH: nadh + pyr <=> nad + lac
   modifiers: lac, nad
   rate = default * Function_for_LDH(default, keq_LDH, km_ldh_lac, km_ldh_nad, km_ldh_nadh, km_ldh_pyr, lac, nad, nadh, pyr, vmf_LDH)
13. lac_tp: lac => (nothing)
   rate = default * Function_for_lac_tp(Keq_lactp, default, k_lactp, lac, lac_ext, vmf_lactp)
14. PDH: nad + pyr => nadh + acoa
   rate = default * Function_for_PDH(default, km_pdh_nad, km_pdh_pyr, nad, pyr, vmax_PDH)
15. o2_tp: (nothing) => o2
   modifier: o2
   rate = default * Function_for_o2_tp(default, k1_o2tp, o2, o2_ext)
16. TCA: adp + 4 nad + p_i + acoa => atp + 4 nadh
   rate = default * Function_for_TCA(acoa, adp, default, km_cc_acoa, km_cc_adp, km_cc_nad, km_cc_p_i, nad, p_i, vmax_CC)
17. Resp: 14 adp + 6 nadh + 14 p_i + 3 o2 => 14 atp + 6 nad
   rate = default * Function_for_Resp(adp, default, km_resp_adp, km_resp_nadh, km_resp_o2, km_resp_p_i, nadh, o2, p_i, vmax_resp)
18. ATP_cons: atp => adp + p_i
   rate = default * Function_for_ATP_cons(atp, default, k1_atp_cons)

Rules and equations
- glc_ext = 11.11

Functions
- Function_for_o2_tp(default, k1_o2tp, o2, o2_ext) = (-k1_o2tp) * (o2 - o2_ext) / default
- Function_for_GAPDH(Keq_GAPDH, bpg, default, gap, km_gapdh_bpg, km_gapdh_gap, km_gapdh_nad, km_gapdh_nadh, km_gapdh_p, nad, nadh, p_i, vmf_GAPDH) = vmf_GAPDH * (gap * nad * p_i - bpg * nadh / Keq_GAPDH) / (km_gapdh_p * km_gapdh_nad * km_gapdh_gap * (nad / km_gapdh_nad + nadh / km_gapdh_nadh + bpg * nadh / (km_gapdh_bpg * km_gapdh_nadh) + gap * nad / (km_gapdh_nad * km_gapdh_gap) + gap * nad * p_i / (km_gapdh_p * km_gapdh_nad * km_gapdh_gap) + 1)) / default
- Function_for_lac_tp(Keq_lactp, default, k_lactp, lac, lac_ext, vmf_lactp) = vmf_lactp * (lac - lac_ext / Keq_lactp) / (k_lactp * (lac / k_lactp + lac_ext / k_lactp + 1)) / default
- Function_for_TPI(default, dhap, gap, keq_TPI, km_tpi_dhap, km_tpi_gap, vmf_TPI) = vmf_TPI * (dhap - gap / keq_TPI) / (km_tpi_dhap * (dhap / km_tpi_dhap + gap / km_tpi_gap + 1)) / default
- Function_for_ALD(default, dhap, fru16bp, gap, keq_ALD, km_ald_dhap, km_ald_f16bp, km_ald_gap, vmf_ALD) = vmf_ALD * (fru16bp - dhap * gap / keq_ALD) / (km_ald_f16bp * (dhap / km_ald_dhap + fru16bp / km_ald_f16bp + gap / km_ald_gap + dhap * gap / (km_ald_gap * km_ald_dhap) + 1)) / default
- Function_for_HK(adp, atp, default, glc, glc6p, keq_HK, ki_hk_g6p, km_hk_adp, km_hk_atp, km_hk_g6p, km_hk_glc, vmf_HK) = ki_hk_g6p * vmf_HK * (atp * glc - adp * glc6p / keq_HK) / (km_hk_glc * km_hk_atp * (glc6p + ki_hk_g6p) * (adp / km_hk_adp + atp / km_hk_atp + glc / km_hk_glc + glc6p / km_hk_g6p + adp * glc6p / (km_hk_g6p * km_hk_adp) + atp * glc / (km_hk_glc * km_hk_atp) + 1)) / default
- Function_for_PFK1(adp, atp, default, fru16bp, fru6p, keq_PFK1, ki_pfk_atp, km_pfk_adp, km_pfk_atp, km_pfk_f16bp, km_pfk_f6p, vmf_PFK1) = ki_pfk_atp * vmf_PFK1 * (atp * fru6p - adp * fru16bp / keq_PFK1) / (km_pfk_f6p * km_pfk_atp * (atp + ki_pfk_atp) * (adp / km_pfk_adp + atp / km_pfk_atp + fru6p / km_pfk_f6p + fru16bp / km_pfk_f16bp + adp * fru16bp / (km_pfk_adp * km_pfk_f16bp) + atp * fru6p / (km_pfk_f6p * km_pfk_atp) + 1)) / default
- Function_for_PK(adp, atp, default, fru16bp, ka_pk_f16bp, keq_PK, km_pk_adp, km_pk_atp, km_pk_pep, km_pk_pyr, pep, pyr, vmf_PK) = vmf_PK * (adp * pep - atp * pyr / keq_PK) * (fru16bp / ka_pk_f16bp + 1) / (km_pk_adp * km_pk_pep * (adp / km_pk_adp + atp / km_pk_atp + pep / km_pk_pep + pyr / km_pk_pyr + adp * pep / (km_pk_adp * km_pk_pep) + atp * pyr / (km_pk_atp * km_pk_pyr) + 1)) / default
- Function_for_GPI(default, fru6p, glc6p, keq_GPI, km_gpi_f6p, km_gpi_g6p, vmf_GPI) = vmf_GPI * (glc6p - fru6p / keq_GPI) / (km_gpi_g6p * (fru6p / km_gpi_f6p + glc6p / km_gpi_g6p + 1)) / default
- Function_for_ENO(default, keq_ENO, km_eno_2pg, km_eno_pep, pep, pg2, vmf_ENO) = vmf_ENO * (pg2 - pep / keq_ENO) / (km_eno_2pg * (pep / km_eno_pep + pg2 / km_eno_2pg + 1)) / default
- Function_for_ATP_cons(atp, default, k1_atp_cons) = atp * k1_atp_cons / default
- Function_for_LDH(default, keq_LDH, km_ldh_lac, km_ldh_nad, km_ldh_nadh, km_ldh_pyr, lac, nad, nadh, pyr, vmf_LDH) = vmf_LDH * (nadh * pyr - lac * nad / keq_LDH) / (km_ldh_pyr * km_ldh_nadh * (lac / km_ldh_lac + nad / km_ldh_nad + nadh / km_ldh_nadh + pyr / km_ldh_pyr + lac * nad / (km_ldh_lac * km_ldh_nad) + nadh * pyr / (km_ldh_pyr * km_ldh_nadh) + 1)) / default
- Function_for_glc_tp(Keq_glctp, Km_glctp, default, glc, glc_ext, vmf_glctp) = vmf_glctp * (glc_ext - glc / Keq_glctp) / (Km_glctp * (glc / Km_glctp + glc_ext / Km_glctp + 1)) / default
- Function_for_Resp(adp, default, km_resp_adp, km_resp_nadh, km_resp_o2, km_resp_p_i, nadh, o2, p_i, vmax_resp) = adp * nadh * o2 * p_i * vmax_resp / (km_resp_o2 * km_resp_adp * km_resp_p_i * km_resp_nadh * (adp / km_resp_adp + 1) * (nadh / km_resp_nadh + 1) * (o2 / km_resp_o2 + 1) * (p_i / km_resp_p_i + 1)) / default
- Function_for_TCA(acoa, adp, default, km_cc_acoa, km_cc_adp, km_cc_nad, km_cc_p_i, nad, p_i, vmax_CC) = acoa * adp * nad * p_i * vmax_CC / (km_cc_nad * km_cc_adp * km_cc_p_i * km_cc_acoa * (acoa / km_cc_acoa + 1) * (adp / km_cc_adp + 1) * (nad / km_cc_nad + 1) * (p_i / km_cc_p_i + 1)) / default
- Function_for_PGK(adp, atp, bpg, default, keq_PGK, km_pgk_3pg, km_pgk_adp, km_pgk_atp, km_pgk_bpg, pg3, vmf_PGK) = vmf_PGK * (adp * bpg - atp * pg3 / keq_PGK) / (km_pgk_adp * km_pgk_bpg * (adp / km_pgk_adp + atp / km_pgk_atp + bpg / km_pgk_bpg + pg3 / km_pgk_3pg + adp * bpg / (km_pgk_adp * km_pgk_bpg) + atp * pg3 / (km_pgk_3pg * km_pgk_atp) + 1)) / default
- Function_for_PDH(default, km_pdh_nad, km_pdh_pyr, nad, pyr, vmax_PDH) = nad * pyr * vmax_PDH / (km_pdh_nad * km_pdh_pyr + km_pdh_pyr * nad + km_pdh_nad * pyr + nad * pyr) / default
- Function_for_PGM(default, keq_PGM, km_pgm_2pg, km_pgm_3pg, pg2, pg3, vmf_PGM) = vmf_PGM * (pg3 - pg2 / keq_PGM) / (km_pgm_3pg * (pg2 / km_pgm_2pg + pg3 / km_pgm_3pg + 1)) / default

Parameters
Keq_GAPDH = 0.000192; Keq_glctp = 1; Keq_lactp = 1; Km_glctp = 1.5; init_acoa = 0.0724619; init_adp = 4.79945; init_atp = 8.14467; init_bpg = 0.0042693; init_dhap = 0.316767; init_fru16bp = 0.149156; init_fru6p = 0.0499564; init_gap = 0.190059
init_glc = 2.72988; init_glc6p = 0.601679; init_lac = 6.6668; init_nad = 2.19803; init_nadh = 0.0132505; init_o2 = 0.0766387; init_p_i = 5.07068; init_pep = 0.128942; init_pg2 = 0.0373778; init_pg3 = 0.0898685; init_pyr = 0.0413018; k1_atp_cons = 1.10683
k1_o2tp = 10.2802; k_lactp = 4.68; ka_pk_f16bp = 0.1; keq_ALD = 0.114; keq_ENO = 1.7; keq_GPI = 0.3922; keq_HK = 3900; keq_LDH = 9090; keq_PFK1 = 100000; keq_PGK = 1460; keq_PGM = 0.1449; keq_PK = 13800
keq_TPI = 0.0407; ki_hk_g6p = 0.24; ki_pfk_atp = 1.6; km_ald_dhap = 0.095; km_ald_f16bp = 0.0107; km_ald_gap = 1.17; km_cc_acoa = 0.277536; km_cc_adp = 3.59855; km_cc_nad = 0.0707759; km_cc_p_i = 0.28944; km_eno_2pg = 0.03; km_eno_pep = 0.702
km_gapdh_bpg = 0.01; km_gapdh_gap = 0.149; km_gapdh_nad = 0.071; km_gapdh_nadh = 0.01; km_gapdh_p = 4; km_gpi_f6p = 0.0635; km_gpi_g6p = 0.445; km_hk_adp = 11.1; km_hk_atp = 0.46; km_hk_g6p = 2; km_hk_glc = 0.064; km_ldh_lac = 0.94
km_ldh_nad = 0.311; km_ldh_nadh = 0.014; km_ldh_pyr = 0.08; km_pdh_nad = 0.033; km_pdh_pyr = 0.03; km_pfk_adp = 0.49; km_pfk_atp = 0.05; km_pfk_f16bp = 16.7; km_pfk_f6p = 0.45; km_pgk_3pg = 0.009; km_pgk_adp = 0.2; km_pgk_atp = 0.07
km_pgk_bpg = 0.024; km_pgm_2pg = 0.041; km_pgm_3pg = 0.4; km_pk_adp = 0.17; km_pk_atp = 0.35; km_pk_pep = 1.1; km_pk_pyr = 0.48; km_resp_adp = 0.001; km_resp_nadh = 0.001; km_resp_o2 = 0.001; km_resp_p_i = 10; km_tpi_dhap = 0.17
km_tpi_gap = 1.76; lac_ext = 0.5; o2_ext = 0.181; vmax_CC = 3.78757; vmax_PDH = 1.89497; vmax_resp = 3.48184; vmf_ALD = 5474.59; vmf_ENO = 5906.76; vmf_GAPDH = 10000; vmf_GPI = 9998.71; vmf_HK = 4.89035; vmf_LDH = 9999.81
vmf_PFK1 = 4.97733; vmf_PGK = 9999.41; vmf_PGM = 8057.65; vmf_PK = 22.9953; vmf_TPI = 8665.75; vmf_glctp = 1.78836; vmf_lactp = 10000

Initial assignments
- glc = init_glc
- adp = init_adp
- atp = init_atp
- glc6p = init_glc6p
- fru6p = init_fru6p
- dhap = init_dhap
- fru16bp = init_fru16bp
- gap = init_gap
- bpg = init_bpg
- nad = init_nad
- nadh = init_nadh
- p_i = init_p_i
- pg3 = init_pg3
- pg2 = init_pg2
- pep = init_pep
- pyr = init_pyr
- lac = init_lac
- acoa = init_acoa
- o2 = init_o2